Astrocytes as memory elements
The computational power of astrocyte mediated synaptic plasticity. Rogier Min, et al. Front Comput Neurosci. 2012;6:93. PMC3485583, Figure 3

Astrocytes as memory elements. (A) Schematic representation of the pathway leading to t-LTD at developing neocortical synapses. A postsynaptic action potential leads to Ca2+ influx into the postsynaptic neuron (1). When this is followed by a presynaptic action potential, leading to activation of mGluRs (2), PLC is strongly activated (3), leading to the synthesis of endocannabinoids. These endocannabinoids leave the postsynaptic neuron to activate astrocytic CB1Rs (4), which cause release of Ca2+ from intracellular stores (5). The resultant Ca2+ transients trigger vesicular release of glutamate from the astrocyte, which in turn activates presynaptic NMDARs (6). This leads to a long-lasting depression in presynaptic release probability (7). (B) Astrocytes could act as memory elements. Schematic showing the action potential activity of a presynaptic (bottom, blue) and a postsynaptic (top, yellow) neuron, as well as the Ca2+ activity of a neighboring astrocyte (middle, pink). By sensing the buildup of endocannabinoids during subsequent pairings, astrocyte activity would gradually increase during the induction of t-LTD. t-LTD could then be induced only when astrocyte activity reaches a certain threshold (dotted line).
